TICAM1, RIP1-mediated IKK complex recruitment

Organism: Homo sapiens
Source: Reactome R-HSA-168927; GO: MyD88-independent toll-like receptor signaling pathway (GO:0002756)

Receptor-interacting protein 1 (RIP1) mediates the activation of interferon-alpha/beta via intermediate activation of IKK/TBK1 or NFkB pathways.
Evidence (PubMed): 16115877, 15064760

Part of: Toll Like Receptor 3 (TLR3) Cascade

Steps, following the curated links (steps without a link are placed after those that make their inputs):

Reaction 1: Viral dsRNA:TLR3:TRIF complex recruits RIP1
Inputs: viral dsRNA:TLR3:TRIF [endosome membrane] + 2 RIPK1 [cytosol]
Outputs: viral dsRNA:TLR3:TRIF:RIP1 [endosome membrane]
Negative regulators: RIPK3 [cytosol]
RIP1 is recruited to the activated TLR receptor by binding to TICAM1(TRIF) via its RHIM motif, followed by its polyubiquitination. Polyubiquitination is possibly mediated by TRAF6 that is also recruited to TICAM1 (Cusson-Hermance N et al. 2005). Other E3-ubiquitin ligases - cIAP1 and cIAP2 - have been reported to promote polyubiquitination of RIP proteins (Bertrand MJM et al. 2011).
RIP3 was shown to inhibit TRIF-induced NFkB activation in dose-dependent manner when overexpressed in HEK293T cells by competing with TRIF to bind RIP1 (Meylan E et al. 2004).
Where:
  viral dsRNA:TLR3:TRIF = complex of 2 TICAM1, viral dsRNA :TLR3
  viral dsRNA :TLR3 = complex of TLR3 ligand, 2 TLR3
  TLR3 ligand = any of Rotavirus dsRNA, HSV1 dsRNA intermediate form, HCV dsRNA intermediate form, HBV dsRNA intermediate form, FLUAV dsRNA Stranded
  viral dsRNA:TLR3:TRIF:RIP1 = complex of viral dsRNA:TLR3:TRIF, 2 RIPK1
Evidence (PubMed): 16246838, 16115877, 15064760, 15814722, 21931591
Follows, from another pathway: Viral dsRNA:TLR3 recruits TRIF (TICAM1) (in Toll Like Receptor 3 (TLR3) Cascade)
Followed by: step 2
Leads on, in another pathway, to: RIP1 facilitates IKK complex phosphorylation (in RIP-mediated NFkB activation via ZBP1)

Reaction 2: K63-linked ubiquitination of RIP1 bound to the activated TLR complex
Inputs: viral dsRNA:TLR3:TRIF:RIP1 [endosome membrane] + 2 K63polyUb [cytosol]
Outputs: activated TLR3:TICAM1:K63pUb-RIP1 [endosome membrane]
Catalysed by: RIP1 ubiqutin ligases [cytosol], ubiquitin-protein transferase activity (EC 6.3.2.19)
RIP1 polyubiquitination was induced upon TNF- or poly(I-C) treatment of the macrophage cell line RAW264.7 and the U373 astrocytoma line (Cusson-Hermance et al 2005). These workers have suggested that RIP1 may use similar mechanisms to induce NF-kB in the TNFR1- and Trif-dependent TLR pathways.
RIP1 modification with Lys-63 polyubiquitin chains was shown to be essential for TNF-induced activation of NF-kB (Ea et al. 2006). It is thought that TRAF family members mediate this Lys63-linked ubiquitination of RIP1 (Wertz et al. 2004, Tada et al 2001, Vallabhapurapu and Karin 2009), which may facilitate recruitment of the TAK1 complex and thus activation of NF-kB. Binding of NEMO to Lys63-linked polyubiquitinated RIP1 is also required in the signaling cascade from the activated receptor to the IKK-mediated NF-kB activation (Wu et al. 2006).
Where:
  activated TLR3:TICAM1:K63pUb-RIP1 = complex of viral dsRNA:TLR3:TRIF, 2 K63polyUb-RIPK1
  K63polyUb-RIPK1: with ubiquitinylated lysine at 377
  RIP1 ubiqutin ligases = any of c-IAP1:UBE2D, c-IAP2:UBE2D, TRAF6 E3/E2 ubiquitin ligase complex
  c-IAP1:UBE2D = complex of UBE2D1,2,3:Ubiquitin, BIRC2
  UBE2D1,2,3:Ubiquitin = complex of UBE2D1,2,3, ubiquitin
  UBE2D1,2,3 = any of UBE2D1, UBE2D2, UBE2D3
  ubiquitin = any of RPS27A(1-76), UBA52(1-76), UBB(1-76), UBB(77-152), UBB(153-228), UBC(1-76), UBC(77-152), UBC(153-228), UBC(229-304), UBC(305-380), UBC(381-456), UBC(457-532), UBC(533-608), UBC(609-684)
  c-IAP2:UBE2D = complex of UBE2D1,2,3:Ubiquitin, BIRC3
  TRAF6 E3/E2 ubiquitin ligase complex = complex of UBE2N:UBE2V1, TRAF6
  UBE2N:UBE2V1 = complex of UBE2V1, UBE2N(1-152)
Evidence (PubMed): 16115877, 15258597, 16603398, 15064760, 11479302, 16547522, 21931591

Reaction 3: Nemo subunit of IKK complex binds polyubiquinated RIP1
Inputs: activated TLR3:TICAM1:K63pUb-RIP1 [endosome membrane] + CHUK:IKBKB:IKBKG [cytosol]
Outputs: viral dsRNA:TLR3:TICAM1:K63pUb-RIP1:IKK complex [endosome membrane]
Structural studies showed that NEMO binds both Lys-63- and linear polyubiquitin chains,both critical for NF-kB activation.
Where:
  CHUK:IKBKB:IKBKG = complex of CHUK, IKBKG, IKBKB
  viral dsRNA:TLR3:TICAM1:K63pUb-RIP1:IKK complex = complex of activated TLR3:TICAM1:K63pUb-RIP1, CHUK:IKBKB:IKBKG
Evidence (PubMed): 16603398, 19185524, 19303852, 16547522
Follows, from another pathway: K63-linked ubiquitination of RIP1 bound to the activated TLR complex (in IKK complex recruitment mediated by RIP1)

Members (19): BIRC2, BIRC3, CHUK, IKBKB, IKBKG, RIPK1, RIPK3, RPS27A, TICAM1, TLR3, TRAF6, UBA52, UBB, UBC, UBE2D1, UBE2D2, UBE2D3, UBE2N, UBE2V1